# The DUF3187 Putative Porin (DUF3187) Family (TC 9.B.170)

Transporter Classification Database family. Class 9: Incompletely Characterized Transport Systems; subclass 9.B: Putative transport proteins. Superfamily: Outer Membrane Pore-forming Protein I (OMPP-I) Superfamily. 7 transport systems.

9.B.170.1.1  DUF3187 protein of 315 aas and 14 putative transmembrane β-strands.
Example: DUF3187 protein of Vibrio cholerae [Proteobacteria]
Protein: A5F1Y0 - Putative uncharacterized protein - Vibrio cholerae serotype O1 (strain ATCC 39541 / Ogawa 395 / O395) - 1 TMS

9.B.170.1.2  Putative porin of 341 aas and 12 putative β-strands.
Example: DUF3187 protein of Bdellovibrio bacteriovorus [Proteobacteria]
Protein: BD_RS01205 (Q6MR39) - Putative uncharacterized protein - Bdellovibrio bacteriovorus (strain ATCC 15356 / DSM 50701 / NCIB 9529 / HD100) - 1 TMS

9.B.170.1.3  Putative porin of 341 aas and 12 putative β-strands.
Example: Putative porin of Spirochaete smaragdinae [Spirochaetes]
Protein: E1RCI4 - Putative uncharacterized protein - Spirochaeta smaragdinae (strain DSM 11293 / JCM 15392 / SEBR 4228) - 1 TMS

9.B.170.1.4  Putative porin of 370 aas
Example: PP of Geobacter uraniireducens [Proteobacteria]
Protein: A5G9S9 - Putative uncharacterized protein - Geobacter uraniireducens (strain Rf4) - 2 TMS

9.B.170.1.5  Putative porin of 324 aas and 14 putative β-strands.
Example: PP of Desulfatibacillum alkenivorans [Proteobacteria]
Protein: B8FE87 - Uncharacterized protein - Desulfatibacillum alkenivorans (strain AK-01) - 1 TMS

9.B.170.1.6  Putative porin of 330 aas
Example: PP of Desulfatibacillum alkenivorans [Proteobacteria]
Protein: B8FMP7 - Uncharacterized protein - Desulfatibacillum alkenivorans (strain AK-01)

9.B.170.1.7  Putative porin of 268 aas
Example: PP of Koribacter versatilis [Acidobacteria]
Protein: Q1IUU0 - Putative uncharacterized protein - Koribacter versatilis (strain Ellin345)